Lipoprotein biosynthesis (diacylglyceryl transfer) in Rhodopirellula baltica (strain DSM 10527 / NCIMB 13988 / SH1)

Class: Protein modification

Member: Phosphatidylglycerol--prolipoprotein diacylglyceryl transferase, gene lgt (RB8861), UniProt Q7UMF7, EC 2.5.1.145
  L-cysteinyl-[prolipoprotein] + a 1,2-diacyl-sn-glycero-3-phospho-(1'-sn-glycerol) = an S-1,2-diacyl-sn-glyceryl-L-cysteinyl-[prolipoprotein] + sn-glycerol 1-phosphate + H(+) [RHEA:56712]
  Location: Cell inner membrane; Multi-pass membrane protein
  Evidence for the pathway: by sequence model
